MNXR149068: trans oct-2-enoyl-[acyl-carrier protein] reductase

Reaction: H(+) (MNXM1) + O-(S-(2E)-octenoylpantetheine-4'-phosphoryl)-L-serine residue (MNXM728589) + NADPH (MNXM738702) = NADP(+) (MNXM5) + O-(S-octanoylpantetheine-4'-phosphoryl)-L-serine residue (MNXM728539)
Mass and charge balanced.
EC numbers: 1.3.1.10 (enoyl-[acyl-carrier-protein] reductase (NADPH, Si-specific)); 1.3.1.104 (enoyl-[acyl-carrier-protein] reductase); 1.3.1.39 (enoyl-[acyl-carrier-protein] reductase (NADPH, Re-specific)); 2.3.1.85 (fatty-acid synthase system); 2.3.1.86 (fatty-acyl-CoA synthase system)

The same reaction in each source database:
- MetaCyc RXN-9526 (trans oct-2-enoyl-[acyl-carrier protein] reductase; trans oct-2-enoyl acyl-carrier-protein reductase; trans oct-2-enoyl-ACP reductase): an octanoyl-[acp] + NADP+ <= a (2E)-oct-2-enoyl-[acp] + NADPH + H+
- MetaCyc RXN66-625: an octanoyl-[acp domain within a fatty acid synthase] + NADP+ <= a (2E)-oct-2-enoyl-[acp domain within a fatty acid synthase] + NADPH + H+
